D-fructose (Saccharomyces cerevisiae): relations recorded in KEGG
The pairs below are inferred automatically from reactions and complexes. Any citations are for those, not for the pair itself.

D-fructose is produced from D-mannitol.
D-fructose is used to produce D-mannitol.